MNXR158745: Acyl Coenzyme A:Cholesterol O-Acyltransferase

Reaction: Cholesterol-Ester-Trico (MNXM1092265) + CoA (MNXM727276) = tricosanoyl-CoA (MNXM1104122) + cholesterol (MNXM726122)
Not balanced or not checked.
Compounds:
- Cholesterol-Ester-Trico (MNXM1092265; biggM:M01509)
- CoA (MNXM727276; chebi:57287), C21H32N7O16P3S, charge -4, SMILES CC(C)(COP(=O)([O-])OP(=O)([O-])OC[C@H]1O[C@@H](N2C=NC3=C2N=CN=C3N)[C@H](O)[C@@H]1OP(=O)([O-])[O-])[C@@H](O)C(=O)NCCC(=O)NCCS
- tricosanoyl-CoA (MNXM1104122; chebi:90118), C44H76N7O17P3S, charge -4, SMILES CCCCCCCCCCCCCCCCCCCCCCC(=O)SCCNC(=O)CCNC(=O)[C@H](O)C(C)(C)COP(=O)([O-])OP(=O)([O-])OC[C@H]1O[C@@H](N2C=NC3=C2N=CN=C3N)[C@H](O)[C@@H]1OP(=O)([O-])[O-]
- cholesterol (MNXM726122; chebi:16113), C27H46O, charge 0, SMILES CC(C)CCC[C@@H](C)[C@H]1CC[C@H]2[C@@H]3CC=C4C[C@@H](O)CC[C@]4(C)[C@H]3CC[C@]12C

The same reaction in each source database:
- BiGG HMR_3656 (Acyl Coenzyme A:Cholesterol O-Acyltransferase): Coenzyme A + Cholesterol-Ester-Trico = Chsterol c + Tricosanoyl Coenzyme A
